Pathway figure: Scheme for relationships between exercise-associated hemodynamic changes, inflammatory response, and Hsp
Paper: Impact of Exercise and Metabolic Disorders on Heat Shock Proteins and Vascular Inflammation. Earl G. Noble, et al. Autoimmune Dis. 2012;2012:836519. PMC3533452, Figure 2

Caption: Scheme for relationships between exercise-associated hemodynamic changes, inflammatory response, and Hsp. (a) Low or turbulent flow is associated with leukocyte extravasation [] and expression of adhesion molecules [], resulting in intimal hyperplasia, cell apoptosis [] and inflammatory signaling []. The associated inflammatory signaling leads to increased oxidative stress, induction of inflammatory pathways such as c-Jun NH2-terminal kinase (JNK) [] and NF-κB [], and suppression of endothelial nitric oxide (eNOS) and oxidation of nitric oxide (NO) []. (b) In contrast, an exercise induced increase in laminar shear stress activates eNOS [] and HSF1 []. HSF1 activation leads to increased heat shock proteins 25, 70, and 90 (Hsp25, Hsp70, and Hsp90) [] which may inhibit many of these inflammatory processes indirectly via activation of eNOS signaling (Hsp90) [] and directly through suppression of oxidative stress (Hsps 25, 70, and 90) [] and inflammatory signaling including via the NF-κB pathway (Hsps 25 and 70) []. (c) Hsp may also directly reduce apoptosis (Hsps 70 and 90) [] and hyperplasia (Hsp 70) []. Hsp70 has further been implicated in decreased expression of adhesion molecules [] leading to a reduction of leukocyte extravasation [] and expression of inflammatory cytokines []. Hsp70 also suppresses JNK signaling [] further inhibiting inflammatory signaling and cytokine release. See text for a more complete description. →— represents activating role; |— represents inhibitory role; - - - -: Hsp90 effects; ——: Hsp70 effects; -·-·-·-·: Hsp25 effects.
